BioModels MODEL1006230104: Maltsev2009_PacemakerCellModel_SteadyState

Publication: PMID 19136600

This a model from the article:
Synergism of coupled subsarcolemmal Ca2+ clocks and sarcolemmal voltage clocks confers robust and flexible pacemaker function in a novel pacemaker cell model.
Maltsev VA, Lakatta EG. Am J Physiol Heart Circ Physiol 2009 Mar;296(3):H594-615 19136600 ,
Abstract:
Recent experimental studies have demonstrated that sinoatrial node cells (SANC) generate spontaneous, rhythmic, local subsarcolemmal Ca(2+) releases (Ca(2+) clock), which occur during late diastolic depolarization (DD) and interact with the classic sarcolemmal voltage oscillator (membrane clock) by activating Na(+)-Ca(2+) exchanger current (I(NCX)). This and other interactions between clocks, however, are not captured by existing essentially membrane-delimited cardiac pacemaker cell numerical models. Using wide-scale parametric analysis of classic formulations of membrane clock and Ca(2+) cycling, we have constructed and initially explored a prototype rabbit SANC model featuring both clocks. Our coupled oscillator system exhibits greater robustness and flexibility than membrane clock operating alone. Rhythmic spontaneous Ca(2+) releases of sarcoplasmic reticulum (SR)-based Ca(2+) clock ignite rhythmic action potentials via late DD I(NCX) over much broader ranges of membrane clock parameters [e.g., L-type Ca(2+) current (I(CaL)) and/or hyperpolarization-activated ("funny") current (I(f)) conductances]. The system Ca(2+) clock includes SR and sarcolemmal Ca(2+) fluxes, which optimize cell Ca(2+) balance to increase amplitudes of both SR Ca(2+) release and late DD I(NCX) as SR Ca(2+) pumping rate increases, resulting in a broad pacemaker rate modulation (1.8-4.6 Hz). In contrast, the rate modulation range via membrane clock parameters is substantially smaller when Ca(2+) clock is unchanged or lacking. When Ca(2+) clock is disabled, the system parametric space for fail-safe SANC operation considerably shrinks: without rhythmic late DD I(NCX) ignition signals membrane clock substantially slows, becomes dysrhythmic, or halts. In conclusion, the Ca(2+) clock is a new critical dimension in SANC function. A synergism of the coupled function of Ca(2+) and membrane clocks confers fail-safe SANC operation at greatly varying rates.
This model was taken from the CellML repository and automatically converted to SBML.
The original model was: Maltsev VA, Lakatta EG. (2009) - version=1.0
The original CellML model was created by:
Catherine Lloyd
The University of Auckland


Rules and equations
- d(Vm_Vm)/dt = (-(i_CaL + i_CaT + i_f + i_st + i_Kr + i_Ks + i_to + i_sus + i_NaK + i_NaCa + i_b_Ca + i_b_Na)) / Cm
- d(dL)/dt = (dL_infinity - dL) / tau_dL
- d(fL)/dt = (fL_infinity - fL) / tau_fL
- d(fCa)/dt = (fCa_infinity - fCa) / tau_fCa
- d(dT)/dt = (dT_infinity - dT) / tau_dT
- d(fT)/dt = (fT_infinity - fT) / tau_fT
- d(paS)/dt = (pa_infinity - paS) / tau_paS
- d(paF)/dt = (pa_infinity - paF) / tau_paF
- d(pi_)/dt = (pi_infinity - pi_) / tau_pi
- d(n)/dt = (n_infinity - n) / tau_n
- d(q)/dt = (q_infinity - q) / tau_q
- d(r)/dt = (r_infinity - r) / tau_r
- d(y)/dt = (y_infinity - y) / tau_y
- d(qa)/dt = (qa_infinity - qa) / tau_qa
- d(qi)/dt = (qi_infinity - qi) / tau_qi
- d(R_j_SRCarel)/dt = kim * RI - kiSRCa * Ca_sub_calcium_dynamics * R_j_SRCarel - (koSRCa * Ca_sub_calcium_dynamics^2 * R_j_SRCarel - kom * O)
- d(O)/dt = koSRCa * Ca_sub_calcium_dynamics^2 * R_j_SRCarel - kom * O - (kiSRCa * Ca_sub_calcium_dynamics * O - kim * I)
- d(I)/dt = kiSRCa * Ca_sub_calcium_dynamics * O - kim * I - (kom * I - koSRCa * Ca_sub_calcium_dynamics^2 * RI)
- d(RI)/dt = kom * I - koSRCa * Ca_sub_calcium_dynamics^2 * RI - (kim * RI - kiSRCa * Ca_sub_calcium_dynamics * R_j_SRCarel)
- d(fTC)/dt = delta_fTC
- d(fTMC)/dt = delta_fTMC
- d(fTMM)/dt = delta_fTMM
- d(fCMi)/dt = delta_fCMi
- d(fCMs)/dt = delta_fCMs
- d(fCQ)/dt = delta_fCQ
- d(Cai)/dt = (j_Ca_dif * V_sub - j_up * V_nsr) / V_i - (CM_tot * delta_fCMi + TC_tot * delta_fTC + TMC_tot * delta_fTMC)
- d(Ca_sub_calcium_dynamics)/dt = j_SRCarel * V_jsr / V_sub - ((i_CaL + i_CaT + i_b_Ca - 2 * i_NaCa) / (2 * F * V_sub) + j_Ca_dif + CM_tot * delta_fCMs)
- d(Ca_nsr)/dt = j_up - j_tr * V_jsr / V_nsr
- d(Ca_jsr)/dt = j_tr - (j_SRCarel + CQ_tot * delta_fCQ)
- E_Na = R_model_parameters * T / F * ln(Nao / Nai)
- E_K = R_model_parameters * T / F * ln(Ko / Ki)
- E_Ks = R_model_parameters * T / F * ln((Ko + 0.12 * Nao) / (Ki + 0.12 * Nai))
- i_CaL = Cm * g_CaL * (Vm_Vm - E_CaL) * dL * fL * fCa
- dL_infinity = 1 / (1 + exp((-(Vm_i_CaL_dL_gate + 13.5)) / 6))
- tau_dL = 1 / (alpha_dL + beta_dL)
- alpha_dL = (-0.02839) * (adVm + 35) / (exp((-(adVm + 35)) / 2.5) - 1) - 0.0849 * adVm / (exp((-adVm) / 4.8) - 1)
- adVm = {-35 if Vm_i_CaL_dL_gate = -35; 1e-05 if Vm_i_CaL_dL_gate = 0; otherwise Vm_i_CaL_dL_gate}
- beta_dL = 0.01143 * (bdVm - 5) / (exp((bdVm - 5) / 2.5) - 1)
- bdVm = {5.00001 if Vm_i_CaL_dL_gate = 5; otherwise Vm_i_CaL_dL_gate}
- fL_infinity = 1 / (1 + exp((Vm_i_CaL_fL_gate + 35) / 7.3))
- tau_fL = 44.3 + 257.1 * exp(-((Vm_i_CaL_fL_gate + 32.5) / 13.9)^2)
- fCa_infinity = Km_fCa / (Km_fCa + Ca_sub_i_CaL_fCa_gate)
- tau_fCa = fCa_infinity / alpha_fCa
- i_CaT = Cm * g_CaT * (Vm_Vm - E_CaT) * dT * fT
- dT_infinity = 1 / (1 + exp((-(Vm_i_CaT_dT_gate + 26.3)) / 6))
- tau_dT = 1 / (1.068 * exp((Vm_i_CaT_dT_gate + 26.3) / 30) + 1.068 * exp((-(Vm_i_CaT_dT_gate + 26.3)) / 30))
- fT_infinity = 1 / (1 + exp((Vm_i_CaT_fT_gate + 61.7) / 5.6))
- tau_fT = 1 / (0.0153 * exp((-(Vm_i_CaT_fT_gate + 61.7)) / 83.3) + 0.015 * exp((Vm_i_CaT_fT_gate + 61.7) / 15.38))
- i_Kr = Cm * g_Kr * (Vm_Vm - E_K) * (0.6 * paF + 0.4 * paS) * pi_
- pa_infinity = 1 / (1 + exp((-(Vm_i_Kr_pa_gate + 23.2)) / 10.6))
- tau_paS = 0.846554 / (0.0042 * exp(Vm_i_Kr_pa_gate / 17) + 0.00015 * exp((-Vm_i_Kr_pa_gate) / 21.6))
- tau_paF = 0.846554 / (0.0372 * exp(Vm_i_Kr_pa_gate / 15.9) + 0.00096 * exp((-Vm_i_Kr_pa_gate) / 22.5))
- pi_infinity = 1 / (1 + exp((Vm_i_Kr_pi_gate + 28.6) / 17.1))
- tau_pi = 1 / (0.1 * exp((-Vm_i_Kr_pi_gate) / 54.645) + 0.656 * exp(Vm_i_Kr_pi_gate / 106.157))
- i_Ks = Cm * g_Ks * (Vm_Vm - E_Ks) * n^2
- n_infinity = alpha_n / (alpha_n + beta_n)
- tau_n = 1 / (alpha_n + beta_n)
- alpha_n = 0.014 / (1 + exp((-(Vm_i_Ks_n_gate - 40)) / 9))
- beta_n = 0.001 * exp((-Vm_i_Ks_n_gate) / 45)
- i_to = Cm * g_to * (Vm_Vm - E_K) * q * r
- i_sus = Cm * g_sus * (Vm_Vm - E_K) * r
- q_infinity = 1 / (1 + exp((Vm_AP_sensitive_currents_q_gate + 49) / 13))
- tau_q = 6.06 + 39.102 / (0.57 * exp((-0.08) * (Vm_AP_sensitive_currents_q_gate + 44)) + 0.065 * exp(0.1 * (Vm_AP_sensitive_currents_q_gate + 45.93)))
- r_infinity = 1 / (1 + exp((-(Vm_AP_sensitive_currents_r_gate - 19.3)) / 15))
- tau_r = 2.75352 + 14.4052 / (1.037 * exp(0.09 * (Vm_AP_sensitive_currents_r_gate + 30.61)) + 0.369 * exp((-0.12) * (Vm_AP_sensitive_currents_r_gate + 23.84)))
- i_f_Na = Cm * 0.3833 * g_if * (Vm_Vm - E_Na) * y^2
- i_f_K = Cm * 0.6167 * g_if * (Vm_Vm - E_K) * y^2
- i_f = i_f_Na + i_f_K
- y_infinity = 1 / (1 + exp((Vm_i_f_y_gate - VIf_half) / 13.5))
- tau_y = 0.716653 / (exp((-(Vm_i_f_y_gate + 386.9)) / 45.302) + exp((Vm_i_f_y_gate - 73.08) / 19.231))
- i_st = Cm * g_st * (Vm_Vm - E_st) * qa * qi
- qa_infinity = 1 / (1 + exp((-(Vm_i_st_qa_gate + 57)) / 5))
- tau_qa = 1 / (alpha_qa + beta_qa)
- alpha_qa = 1 / (0.15 * exp((-Vm_i_st_qa_gate) / 11) + 0.2 * exp((-Vm_i_st_qa_gate) / 700))
- beta_qa = 1 / (16 * exp(Vm_i_st_qa_gate / 8) + 15 * exp(Vm_i_st_qa_gate / 50))
- qi_infinity = alpha_qi / (alpha_qi + beta_qi)
- tau_qi = 6.65 / (alpha_qi + beta_qi)
- alpha_qi = 1 / (3100 * exp(Vm_i_st_qi_gate / 13) + 700 * exp(Vm_i_st_qi_gate / 70))
- beta_qi = 1 / (95 * exp((-Vm_i_st_qi_gate) / 10) + 50 * exp((-Vm_i_st_qi_gate) / 700)) + 0.000229 / (1 + exp((-Vm_i_st_qi_gate) / 5))
- i_b_Na = Cm * g_b_Na * (Vm_Vm - E_Na)
- i_NaK = Cm * i_NaK_max / ((1 + (Km_Kp / Ko)^1.2) * (1 + (Km_Nap / Nai)^1.3) * (1 + exp((-(Vm_Vm - E_Na + 120)) / 30)))
- i_b_Ca = Cm * g_b_Ca * (Vm_Vm - E_CaL)
- i_NaCa = Cm * kNaCa * (x2 * k21 - x1 * k12) / (x1 + x2 + x3 + x4)
- x1 = k41 * k34 * (k23 + k21) + k21 * k32 * (k43 + k41)
- x2 = k32 * k43 * (k14 + k12) + k41 * k12 * (k34 + k32)
- x3 = k14 * k43 * (k23 + k21) + k12 * k23 * (k43 + k41)
- x4 = k23 * k34 * (k14 + k12) + k14 * k21 * (k34 + k32)
- k43 = Nai / (K3ni + Nai)
- RTOnF = R_model_parameters * T / F
- k12 = Ca_sub_calcium_dynamics / Kci * exp((-Qci) * Vm_Vm / RTOnF) / di
- k14 = Nai / K1ni * Nai / K2ni * (1 + Nai / K3ni) * exp(Qn * Vm_Vm / (2 * RTOnF)) / di
- k41 = exp((-Qn) * Vm_Vm / (2 * RTOnF))
- di = 1 + Ca_sub_calcium_dynamics / Kci * (1 + exp((-Qci) * Vm_Vm / RTOnF) + Nai / Kcni) + Nai / K1ni * (1 + Nai / K2ni * (1 + Nai / K3ni))
- k34 = Nao / (K3no + Nao)
- k21 = Cao / Kco * exp(Qco * Vm_Vm / RTOnF) / do
- k23 = Nao / K1no * Nao / K2no * (1 + Nao / K3no) * exp((-Qn) * Vm_Vm / (2 * RTOnF)) / do
- k32 = exp(Qn * Vm_Vm / (2 * RTOnF))
- do = 1 + Cao / Kco * (1 + exp(Qco * Vm_Vm / RTOnF)) + Nao / K1no * (1 + Nao / K2no * (1 + Nao / K3no))
- j_SRCarel = ks * O * (Ca_jsr - Ca_sub_calcium_dynamics)
- kCaSR = MaxSR - (MaxSR - MinSR) / (1 + (EC50_SR / Ca_jsr)^HSR)
- koSRCa = koCa / kCaSR
- kiSRCa = kiCa * kCaSR
- j_Ca_dif = (Ca_sub_calcium_dynamics - Cai) / tau_dif_Ca
- j_up = P_up / (1 + K_up / Cai)
- j_tr = (Ca_nsr - Ca_jsr) / tau_tr
- delta_fTC = kf_TC * Cai * (1 - fTC) - kb_TC * fTC
- delta_fTMC = kf_TMC * Cai * (1 - (fTMC + fTMM)) - kb_TMC * fTMC
- delta_fTMM = kf_TMM * Mgi * (1 - (fTMC + fTMM)) - kb_TMM * fTMM
- delta_fCMi = kf_CM * Cai * (1 - fCMi) - kb_CM * fCMi
- delta_fCMs = kf_CM * Ca_sub_calcium_dynamics * (1 - fCMs) - kb_CM * fCMs
- delta_fCQ = kf_CQ * Ca_jsr * (1 - fCQ) - kb_CQ * fCQ
- V_cell = 0.001 * pi * R_cell^2 * L_cell
- V_sub = 0.001 * 2 * pi * L_sub * (R_cell - L_sub / 2) * L_cell
- V_jsr = V_jsr_part * V_cell
- V_i = V_i_part * V_cell - V_sub
- V_nsr = V_nsr_part * V_cell

Parameters
Vm_Vm (Vm) = -57.9639; E_CaL = 45; g_CaL = 0.464; dL = 0.000584546; Vm_i_CaL_dL_gate (Vm); time_i_CaL_dL_gate (time); fL = 0.862381; Vm_i_CaL_fL_gate (Vm); time_i_CaL_fL_gate (time); fCa = 0.711396; alpha_fCa = 0.021; Km_fCa = 0.00035
Vm_i_CaL_fCa_gate (Vm); Ca_sub_i_CaL_fCa_gate (Ca_sub); time_i_CaL_fCa_gate (time); g_CaT = 0.1832; E_CaT = 45; dT = 0.00504393; Vm_i_CaT_dT_gate (Vm); time_i_CaT_dT_gate (time); fT = 0.420758; Vm_i_CaT_fT_gate (Vm); time_i_CaT_fT_gate (time); g_Kr = 0.0811397
paS = 0.453101; paF = 0.144755; Vm_i_Kr_pa_gate (Vm); time_i_Kr_pa_gate (time); pi_ = 0.84941; Vm_i_Kr_pi_gate (Vm); time_i_Kr_pi_gate (time); g_Ks = 0.0259; n = 0.02646; Vm_i_Ks_n_gate (Vm); time_i_Ks_n_gate (time); g_to = 0.252
g_sus = 0.02; q = 0.694241; Vm_AP_sensitive_currents_q_gate (Vm); time_AP_sensitive_currents_q_gate (time); r = 0.00558132; Vm_AP_sensitive_currents_r_gate (Vm); time_AP_sensitive_currents_r_gate (time); g_if = 0.15; y = 0.113643; VIf_half = -64; Vm_i_f_y_gate (Vm); time_i_f_y_gate (time)
g_st = 0.003; E_st = 37.4; qa = 0.423802; Vm_i_st_qa_gate (Vm); time_i_st_qa_gate (time); qi = 0.447294; Vm_i_st_qi_gate (Vm); time_i_st_qi_gate (time); g_b_Na = 0.00486; Km_Kp = 1.4; Km_Nap = 14; i_NaK_max = 2.88
g_b_Ca = 0.0006; kNaCa = 187.5; Qci = 0.1369; Qn = 0.4315; Qco = 0; K3ni = 26.44; Kci = 0.0207; K1ni = 395.3; K2ni = 2.289; Kcni = 26.44; K3no = 4.663; K1no = 1628
K2no = 561.4; Kco = 3.663; R_j_SRCarel (R) = 0.688048; O = 1.73402e-07; I = 7.86182e-08; RI = 0.311952; ks = 250000; MaxSR = 15; MinSR = 1; EC50_SR = 0.45; HSR = 2.5; koCa = 10
kiCa = 0.5; kim = 0.005; kom = 0.06; tau_dif_Ca = 0.04; tau_tr = 40; P_up = 0.012; K_up = 0.0006; TC_tot = 0.031; TMC_tot = 0.062; CM_tot = 0.045; CQ_tot = 10; fTMM = 0.501049
fCMi = 0.0594881; fCMs = 0.0543814; fTC = 0.0291316; fTMC = 0.432695; fCQ = 0.273207; kf_TC = 88.8; kf_TMM = 2.277; kf_TMC = 227.7; kf_CM = 227.7; kf_CQ = 0.534; kb_TC = 0.446; kb_TMC = 0.00751
kb_TMM = 0.751; kb_CM = 0.542; kb_CQ = 0.445; Cai = 0.000150019; Ca_nsr = 1.49348; Ca_jsr = 0.316763; Ca_sub_calcium_dynamics (Ca_sub) = 0.000138113; Cao = 2; Nai = 10; Nao = 140; Ki = 140; Ko = 5.4
Mgi = 2.5; R_model_parameters (R) = 8314.4; T = 310.15; F = 96485; Cm = 32; V_jsr_part = 0.0012; V_i_part = 0.46; V_nsr_part = 0.0116; R_cell = 4; L_cell = 70; L_sub = 0.02